iECDH1ME8569_1439: Glycine and Serine Metabolism
Organism: Escherichia coli DH1
14 reactions and 14 genes.
The model file names no subsystems; reactions are grouped by the subsystem or pathway that their identifiers have in BiGG, VMH, KEGG or MetaCyc, so a group may be only a fragment of its pathway.

reaction | equation | compartment | EC | gene rule | PMID
DSERDHr: D-serine dehydrogenase | NADP+ + D-Serine <=> 2-Aminomalonate semialdehyde + H+ + NADPH | cytosol | - | ydfG | -
LSERDHr: L-serine dehydrogenase | NADP+ + L-Serine <=> 2-Aminomalonate semialdehyde + H+ + NADPH | cytosol | 1.1.1.276 | ydfG | -
GLYCK2: Glycerate kinase | ATP + (R)-Glycerate => D-Glycerate 2-phosphate + ADP + H+ | cytosol | 2.7.1.31, 2.7.1.165 | garK | -
MTRPOX: N-methyltryptophan oxidase | N-Methyltryptophan + H2O + O2 => Formaldehyde + Hydrogen peroxide + L-Tryptophan | cytosol | 1.5.3.2 | solA | -
PGCD: Phosphoglycerate dehydrogenase | 3-Phospho-D-glycerate + NAD+ => 3-Phosphohydroxypyruvate + H+ + NADH | cytosol | 1.1.1.95 | serA | -
PSERT: Phosphoserine transaminase | 3-Phosphohydroxypyruvate + L-Glutamate => 2-Oxoglutarate + O-Phospho-L-serine | cytosol | 2.6.1.52 | serC | -
PSP_L: Phosphoserine phosphatase (L-serine) | H2O + O-Phospho-L-serine => Phosphate + L-Serine | cytosol | 3.1.3.3 | serB | -
GHMT2r: Glycine hydroxymethyltransferase, reversible | L-Serine + 5,6,7,8-Tetrahydrofolate <=> Glycine + H2O + 5,10-Methylenetetrahydrofolate | cytosol | 2.1.2.1 | glyA | -
GLYAT: Glycine C-acetyltransferase | Acetyl-CoA + Glycine <=> L-2-Amino-3-oxobutanoate + CoA | cytosol | 2.3.1.29, 2.3.1.37 | kbl | -
SERD_L: L-serine deaminase | L-Serine => Ammonium + Pyruvate | cytosol | 4.3.1.15, 4.3.1.19, 4.3.1.17 | tdcG or sdaA or sdaA or tnaA | -
PSP_Lpp: Phospho-L-serine phosphatase (periplasmic) | H2O + O-Phospho-L-serine => Phosphate + L-Serine | periplasm | 3.1.3.3 | aphA | -
SARCOX: Sarcosine oxidase | H2O + O2 + Sarcosine => Formaldehyde + Glycine + Hydrogen peroxide | cytosol | 1.5.3.1 | solA | -
SERD_D: D-serine deaminase | D-Serine => Ammonium + Pyruvate | cytosol | 4.3.1.18 | dsdA | -
THRD: L-threonine dehydrogenase | NAD+ + L-Threonine => L-2-Amino-3-oxobutanoate + H+ + NADH | cytosol | 1.1.1.103 | tdh | -